# The Cascaded Hydrated Acid Cation Channel (CHACC) Family (TC 1.D.327)

Transporter Classification Database family. Class 1: Channels/Pores; subclass 1.D: Non-Ribosomally Synthesized Channels.

1.D,327. The Cascaded Hydrated Acid Cation Channel (CHACC) Family A unimolecular artificial cation channel based on cascaded hydrated acids has been developed (Xin et al. 2024). The cation channel possessing cascaded hydrated acid groups was constructed using pillar[5]arene integrated with dual cyclodextrins. The secondary side of cyclodextrin substituted by 24 -CO2H groups presents high coordination sites, which helps hydrated cations to quickly dehydrate and accelerates efficient cation transport (Rb+ > Cs+ > K+ > Na+ > Li+). Benefitted by the protonation and deprotonation of -CO2H groups, ion permeation activity of the channel molecules under acidic condition (pH = 6.0) is 2.8 times higher than that under alkaline conditions (pH = 8.0), exhibiting pH-modulated property and promising potential in building intelligent artificial ion channels with customized features.